Organism: Homo sapiens
Assembly: Homodimer

Components:
- PANK1 (Pantothenate kinase 1, UniProt Q8TE04-1), 2 copies

EC: 2.7.1.33
Rhea reactions: RHEA:16373
PDB structures: 3SMP
Evidence: physical interaction evidence used in manual assertion (ECO:0000353); wwpdb:2I7N
References: PMID 17631502, PMID 11923312, PMID 14523052

Complex: Pantothenate kinase 1 complex
Complex Portal accession: CPX-26668
Also called: PANK complex; PanK1-alpha complex

Critical regulator of intracellular levels of coenzyme A (CoA). Catalyzes the first and rate-limiting step in CoA biosynthesis by phosphorylating pantothenate to produce 4′-phosphopantothenate. The biosynthesis of CoA from pantothenate involves five universally conserved steps. First, pantothenate is phosphorylated by a pantothenate kinase (this complex, see also CPX-26669, CPX-26670). In the second step, 4′-phosphopantothenate is conjugated with cysteine by phosphopantothenoylcysteine synthetase (see CPX-26667). The resulting intermediate is then converted to 4′-phosphopantetheine by phosphopantothenoylcysteine decarboxylase (see CPX-26563). The final two steps are catalyzed by phosphopantetheine adenylyltransferase (COASY, Q13057), which adenylates 4′-phosphopantetheine to form dephospho-CoA, followed by phosphorylation of dephospho-CoA by dephospho-CoA kinase (also COASY) to yield the final CoA product. Complex is expressed in liver, kidney, and heart tissues, and its expression is key to controlling the cellular level of CoA.

Properties: Each monomer exhibits a two-fold symmetry and contain two domains, A and B; domain A domain is comprised of a six-stranded beta-sheet, flanked by five helices and a glycine-rich loop, while domain B domain is comprised of a nine-stranded beta-sheet, flanked by six helices on one-side with an extended loop region, with the other side facing domain A. The main interaction between PANK1 and acetyl-CoA occurs via the acetyldiphosphopantetheine moiety.

Gene Ontology: pantothenate kinase activity (GO:0004594); coenzyme A biosynthetic process (GO:0015937); catalytic complex (GO:1902494)